# Branched-chain-amino-acid aminotransferase (ilvE, b3770, UniProt P0AB80); also called BCAT, Transaminase B

Organism: Escherichia coli K-12 MG1655
EC: 2.6.1.42
General function: Involved in catalytic activity
Specific function: Acts on leucine, isoleucine and valine

## Reactions
L-Leucine + alpha-Ketoglutarate <=> 4-Methyl-2-oxopentanoate + L-Glutamate + Ketoleucine
a-Ketoisovaleric acid + L-Glutamic acid + L-Glutamate => Oxoglutaric acid + L-Valine
Isovaleric acid + L-Glutamic acid + L-Glutamate => Oxoglutaric acid + L-Valine
3-Methyl-2-oxovaleric acid + L-Glutamic acid + L-Glutamate => Oxoglutaric acid + L-Valine
Ketoleucine + L-Glutamic acid + L-Glutamate => Oxoglutaric acid + L-Leucine
Phenylpyruvic acid + L-Glutamic acid + L-Glutamate => Oxoglutaric acid + L-Phenylalanine
3-Methyl-2-oxovaleric acid + L-Glutamic acid + L-Glutamate => Oxoglutaric acid + L-Isoleucine

## Metabolites
2-Keto-3-methyl-valerate; 3-Methyl-2-oxovaleric acid; a-Ketoisovaleric acid; alpha-Ketoglutarate; alpha-Ketoisovaleric acid; Isovaleric acid; Ketoleucine; L-Glutamate; L-Isoleucine; L-Leucine; L-Phenylalanine; L-Valine; Oxoglutaric acid; Phenylpyruvic acid

## Gene Ontology
Function: branched-chain-amino-acid transaminase activity; catalytic activity; transaminase activity; transferase activity; transferase activity, transferring nitrogenous groups
Process: branched chain family amino acid metabolic process; cellular amino acid and derivative metabolic process; cellular amino acid metabolic process; cellular metabolic process; metabolic process

## References
PMID 9278503, PMID 1379743, PMID 16738553, PMID 3069843, PMID 3897211, PMID 392469, PMID 3550695, PMID 9163511, PMID 1569580, PMID 16397293